Organism: Escherichia coli K-12 MG1655
General function: protein stabilization
Specific function: Molecular chaperone that interacts specifically with outer membrane proteins, thus maintaining the solubility of early folding intermediates during passage through the periplasm. Required for the efficient release of OmpA from the inner membrane, the maintenance of its solubility in the periplasm, and, in association with lipopolysaccharide (LPS), for the efficient folding and insertion of OmpA into the outer membrane.

Gene Ontology:
Function: chaperone mediated protein folding requiring cofactor; cytosol; Gram-negative-bacterium-type cell outer membrane assembly; intracellular protein transmembrane transport; lipopolysaccharide binding; outer membrane-bounded periplasmic space; protein folding; protein insertion into membrane from inner side; protein maturation by protein folding; protein stabilization; unfolded protein binding

Protein: Chaperone protein Skp (skp, b0178, UniProt P0AEU7)